MNXR176744: pectolase

Reaction: 1-4-alpha-D-galacturonosyl (MNXM726532) = H2O (WATER)
Not balanced or not checked.
EC numbers: 3.2.1.15 (endo-polygalacturonase)

The same reaction in each source database:
- ModelSEED rxn23770 (pectolase; (1->4)-alpha-D-galacturonan glycanohydrolase; RXN-2103.c; endo-D-galacturonase; endo-polygalacturonase; endogalacturonase; endopolygalacturonase; pectin depolymerase; pectin hydrolase; pectin polygalacturonase; pectinase; poly(1,4-alpha-D-galacturonide) glycanohydrolase; poly-alpha-1,4-galacturonide glycanohydrolase; polygalacturonase): H2O = 1-4-alpha-D-galacturonosyl
- ModelSEED rxn23771 (pectolase; (1->4)-alpha-D-galacturonan glycanohydrolase; RXN-2103.w; endo-D-galacturonase; endo-polygalacturonase; endogalacturonase; endopolygalacturonase; pectin depolymerase; pectin hydrolase; pectin polygalacturonase; pectinase; poly(1,4-alpha-D-galacturonide) glycanohydrolase; poly-alpha-1,4-galacturonide glycanohydrolase; polygalacturonase): H2O = 1-4-alpha-D-galacturonosyl
- ModelSEED rxn38368 (RXN-2103.e; (1->4)-alpha-D-galacturonan glycanohydrolase; endo-D-galacturonase; endo-polygalacturonase; endogalacturonase; endopolygalacturonase; pectin depolymerase; pectin hydrolase; pectin polygalacturonase; pectinase; pectolase; poly(1,4-alpha-D-galacturonide) glycanohydrolase; poly-alpha-1,4-galacturonide glycanohydrolase; polygalacturonase): H2O = 1-4-alpha-D-galacturonosyl
- ModelSEED rxn38369 (RXN-2103.n; (1->4)-alpha-D-galacturonan glycanohydrolase; endo-D-galacturonase; endo-polygalacturonase; endogalacturonase; endopolygalacturonase; pectin depolymerase; pectin hydrolase; pectin polygalacturonase; pectinase; pectolase; poly(1,4-alpha-D-galacturonide) glycanohydrolase; poly-alpha-1,4-galacturonide glycanohydrolase; polygalacturonase): H2O = 1-4-alpha-D-galacturonosyl
